Vitamin B12r (cpd00423) in ModelSEED biochemistry

formula C62H88CoN13O14P, charge 0, mass 1329.0; SMILES CC1=C2[N]3[C@@H]4[C@H](CC(N)=O)[C@@]2(C)CCC(=O)NC[C@@H](C)OP(=O)([O-])O[C@H]2[C@@H](O)[C@H](O[C@@H]2CO)n2c[n+](c5cc(C)c(C)cc52)[Co-3]325[N+]3=C1[C@@H](CCC(N)=O)C(C)(C)C3=CC1=[N+]2C(=C(C)C2=[N+]5[C@]4(C)[C@@](C)(CC(N)=O)[C@@H]2CCC(N)=O)[C@@](C)(CC(N)=O)[C@@H]1CCC(N)=O; InChIKey ASARMUCNOOHMLO-DSRCUDDDSA-L

Synonyms: B12r; Cob(II)alamin; cbl; cob(II) alamin; cob(II)alamin; vitamin B-12r; vitamin B12

KEGG C00541; MetaCyc CPD-1829; ChEBI 16304; BiGG cbl2

Formed in:
- NADH + 2 H+ + 2 Aquacobalamin => 2 H2O + NAD + 2 Vitamin B12r (rxn00072, EC 1.16.1.3)
- NAD + 2 Cbl <=> NADH + 2 Vitamin B12r (rxn00074, EC 1.16.1.4)
- NADPH + 2 H+ + 2 Aquacobalamin => 2 H2O + NADP + 2 Vitamin B12r (rxn00080, EC 1.16.1.5)
- NADPH + 2 Vitamin B12 <=> NADP + H+ + 2 Vitamin B12r (rxn00081)
- H2O [inside] + ATP [inside] + Vitamin B12r [outside] => ADP [inside] + Phosphate [inside] + H+ [inside] + Vitamin B12r [inside] (rxn05515, EC 3.6.3.33)
- S-Adenosyl-L-methionine + e- + Methylcobalamin + N-Adpt <=> L-Methionine + Vitamin B12r + 5'-Deoxyadenosine + N-Acetylphinothricin (rxn14047)
- S-Adenosyl-L-methionine + e- + Methylcobalamin + N-Acetyldemethylphosphinothricin tripeptide <=> L-Methionine + Vitamin B12r + 5'-Deoxyadenosine + N-Acetylbialaphos (rxn14352)
- S-Adenosyl-L-methionine + 2-Hydroxyethylphosphonate + e- + Methylcobalamin <=> L-Methionine + Vitamin B12r + 5'-Deoxyadenosine + 2-Hydroxypropylphosphonate (rxn14364)
- Methylcobalamin + N-acetyl-demethyl-PTT => H+ + Vitamin B12r + N-acetyl-PTT (rxn21150)
- 2-Hydroxyethylphosphonate + Methylcobalamin <=> H+ + Vitamin B12r + 2-Hydroxypropylphosphonate (rxn25301)
- 3 H+ + 2 Cbl + Oxidized-Flavoproteins <=> 2 Vitamin B12r + Reduced-Flavoproteins (rxn42992)
Consumed in:
- NAD + H+ + 2 Vitamin B12r <=> NADH + 2 Vitamin B12 (rxn00073)
- NADP + 2 Vitamin B12r <=> NADPH + 2 Aquacobalamin (rxn19172, EC 1.16.1.5)
- NAD + 2 Vitamin B12r <=> NADH + 2 Aquacobalamin (rxn19173, EC 1.16.1.3)
- 2 H2O + 2 ATP + 2 Vitamin B12r + Reduced-Flavoproteins <=> 2 Phosphate + 2 PPi + 3 H+ + 2 Calomide + Oxidized-Flavoproteins (rxn45407, EC 2.5.1.M19)
- Vitamin B12r + RH <=> CPD-20904 (rxn46414)
- 2 ATP + 2 Vitamin B12r + Reduced-Flavoproteins <=> H+ + 2 Calomide + 2 Triphosphate + Oxidized-Flavoproteins (rxn47003)
- 2 H2O + 2 Vitamin B12r + Sulfur-Acceptors <=> 2 H+ + 2 Aquacobalamin + Donor-H2 (rxn49368)
- 2 ATP + 2 Vitamin B12r + Reduced electron-transferring flavoprotein <=> 3 H+ + 2 Triphosphate + 2 adenosylcob(III)alamin + oxidized [electron-transfer flavoprotein] (rxn49836)
- 2 ATP + 2 H+ + 2 Vitamin B12r + Donor-H2 <=> 2 Triphosphate + Sulfur-Acceptors + 2 adenosylcob(III)alamin (rxn53470)
- Vitamin B12r + apo-[corrinoid adenosyltransferase] <=> cob(II)alamin-[corrinoid adenosyltransferase] (rxn54159)
- 2 H2O + 2 ATP + 2 Vitamin B12r + Reduced electron-transferring flavoprotein <=> 2 Phosphate + 2 PPi + 3 H+ + 2 adenosylcob(III)alamin + oxidized [electron-transfer flavoprotein] (rxn56177)